# Notopterol
KEGG compound C17499

## Properties
Formula: C21H22O5
Exact mass: 354.1467
Mol weight: 354.3964

## Cross-references
CAS: 88206-46-6
PubChem: 96023845
ChEBI: 81136
NIKKAJI: J345.161E
